BCL6 (Homo sapiens): relations recorded in Comparative Toxicogenomics Database
Pathway Commons computed the links between genes from records about chemicals. Many just mean that two genes share a chemical or a treatment in the cited papers.

BCL6 controls expression of CCL2 [PMID 23737761]; CD69 [PMID 25543051]; CD80 [PMID 25543051, 27546522]; ICAM1 [PMID 23737761]; IL1B [PMID 23737761]; MMP9 [PMID 23737761]; SELE [PMID 23737761]; VCAM1 [PMID 23737761].
BCL6 has its expression controlled by AHR [PMID 25543051]; NOG [PMID 27188386]; PIK3CA [PMID 20453058]; PPARG [PMID 16197558]; TGFB1 [PMID 30165855]; UCA1 [PMID 29248574].
BCL6 is affected by (-)-epigallocatechin 3-gallate [PMID 22079256]; 17beta-estradiol [PMID 30165855, 31614463]; 2,3,7,8-tetrachlorodibenzodioxine [PMID 17035482, 18684927, 21802500, 24058054, 25543051, 25975270 and 3 more]; 3-methylcholanthrene [PMID 20348232]; 4-phenylbutyric acid [PMID 14583596]; 5-aza-2'-deoxycytidine [PMID 23300844]; 5-formyltetrahydrofolic acid [PMID 34953855]; Arsenic [PMID 25304211, 29248574]; Arsenic Trioxide [PMID 24356939]; DDT [PMID 33728745]; FR900359 [PMID 37730182]; Lactic Acid [PMID 30851411]; N(alpha)-methyl-L-tryptophan [PMID 31054353]; Resveratrol [PMID 12002526, 12569576, 17088997]; Silver [PMID 26014281]; Vitamin E [PMID 19244175]; aflatoxin B1 [PMID 27153756]; all-trans-retinoic acid [PMID 33167477]; amphotericin B [PMID 28534445]; aripiprazole [PMID 31476115]; aristolochic acid A [PMID 33212167]; benzene [PMID 20359517]; benzo[a]pyrene [PMID 20713471, 21802500, 24356939, 27901495]; bisphenol A [PMID 22576693, 30816183, 36737804]; boron nitride [PMID 30644070].
BCL6 is affected by bortezomib [PMID 20977926]; cadmium atom [PMID 29741670, 35301059]; caffeine [PMID 35688186]; ciglitazone [PMID 16197558]; cisplatin [PMID 20705681, 21532991, 23300844]; cobalt dichloride [PMID 22941251]; copper(II) sulfate [PMID 19549813]; crocidolite asbestos [PMID 18687144]; cyclophosphamide [PMID 24356939]; cyclosporin A [PMID 20106945, 25562108]; deoxynivalenol [PMID 22968694, 31863870]; dichloromethane [PMID 20359517, 28392392]; dicrotophos [PMID 28302478]; dorsomorphin [PMID 27188386]; doxorubicin [PMID 29803840]; ethanol [PMID 29432896]; ethylbenzene [PMID 20359517]; formaldehyde [PMID 20655997, 23416264]; gemcitabine [PMID 17039268]; genistein [PMID 26865667]; geraniol [PMID 27683099]; hexachlorocyclohexane [PMID 24356939]; hydrogen peroxide [PMID 20044591]; leflunomide [PMID 28988120]; lipopolysaccharide [PMID 19675145, 25725100].
BCL6 is affected by menadione [PMID 20044591]; methotrexate [PMID 34953855]; methylmercury chloride [PMID 28001369]; naphthoquinone [PMID 23811387]; niclosamide [PMID 36318118]; o-xylene [PMID 20359517]; ozone [PMID 23033980, 31476115, 35430440]; p-chloromercuribenzoic acid [PMID 26272509, 27188386]; paclitaxel [PMID 20705681]; phenylmercury acetate [PMID 26272509, 27188386]; potassium chromate [PMID 22079256]; progesterone [PMID 33728745]; pyrimethamine [PMID 34953855]; raloxifene hydrochloride [PMID 16497877]; silicon dioxide [PMID 25895662]; sodium arsenite [PMID 12760830]; sodium stibogluconate [PMID 27546522]; sulforaphane [PMID 26833863, 31838189]; sunitinib [PMID 31533062]; tamoxifen [PMID 15604281, 25123088]; toluene [PMID 20359517]; trichloroethene [PMID 20359517, 33387578]; trichostatin A [PMID 28542535]; tris(2-butoxyethyl) phosphate [PMID 29024780]; urethane [PMID 28818685].
BCL6 is affected by vanadyl sulfate [PMID 16330358].
BCL6 is in a complex with AHR; BRD4; CD80.